Multifaceted action of HAT on the complex crosstalk between ECs and cancer cells
Hexane Fraction of Adenophora triphylla var. japonica Root Extract Inhibits Angiogenesis and Endothelial Cell-Induced Erlotinib Resistance in Lung Cancer Cells. Hyun-Ji Park, et al. Molecules. 2024 Feb;29(3). PMC10856037, F7

Multifaceted action of HAT on the complex crosstalk between ECs and cancer cells. HAT suppressed the antigenic potential of HUVECs by targeting the VEGFR2 signaling pathway. HAT reduced the production of angiogenic and chemotactic factors by cancer cells. HAT inhibited the development of erlotinib resistance in PC9 cells by attenuating HGF production from ECs

Candidate Homo sapiens genes, from OCR of the figure and alias matching: TMPRSS11D, KDR, HGF, IL6, SOS1, TUBE1
